Cooperation of Mtmr8 with PI3K Regulates Actin Filament Modeling and Muscle Development in Zebrafish
Cooperation of Mtmr8 with PI3K Regulates Actin Filament Modeling and Muscle Development in Zebrafish. Jie Mei, et al. PLoS One. 2009;4(3):e4979. PMC2656612, F8

Knockdown of Mtmr8 promotes PI3K/Akt pathway and prevents Hh signaling pathway. The two pathways may interact with each other in regulating F-actin modeling and muscle development.

Candidate Danio rerio genes, from OCR of the figure and alias matching: mtmr8, smo, gli
